Reaction: (-)-deoxypodophyllotoxin + CO2 + succinate + H2O = 2-oxoglutarate + (-)-yatein + O2
Mass and charge balanced.
Compounds:
- (-)-deoxypodophyllotoxin (MNXM11338; chebi:4429), C22H22O7, charge 0, SMILES COC1=CC([C@@H]2C3=CC4=C(C=C3C[C@H]3COC(=O)[C@@H]32)OCO4)=CC(OC)=C1OC
- CO2 (MNXM13; chebi:16526), CO2, charge 0, SMILES O=C=O
- succinate (MNXM25; chebi:30031), C4H4O4, charge -2, SMILES O=C([O-])CCC(=O)[O-]
- H2O (WATER; mnx:WATER), H2O, charge 0, SMILES [H]O[H]
- 2-oxoglutarate (MNXM1368744; chebi:16810), C5H4O5, charge -2, SMILES O=C([O-])CCC(=O)C(=O)[O-]
- (-)-yatein (MNXM50741; chebi:4553), C22H24O7, charge 0, SMILES COC1=CC(C[C@H]2C(=O)OC[C@@H]2CC2=CC3=C(C=C2)OCO3)=CC(OC)=C1OC
- O2 (MNXM735438; chebi:15379), O2, charge 0, SMILES O=O

The same reaction in each source database:
- KEGG: Dihydroanhydropodorhizol + 2-Oxoglutarate + Oxygen <=> Deoxypodophyllotoxin + Succinate + CO2 + H2O
- MetaCyc: (-)-yatein + 2-oxoglutarate + dioxygen => (-)-deoxypodophyllotoxin + succinate + CO2 + H2O
- Rhea: (-)-yatein + 2-oxoglutarate + O2 = (-)-deoxypodophyllotoxin + succinate + CO2 + H2O
- ModelSEED: O2 + 2-Oxoglutarate + Dihydroanhydropodorhizol = H2O + CO2 + Succinate + Deoxypodophyllotoxin

Names: (-)-yatein,2-oxoglutarate:oxygen oxidoreductase (ring-forming); (-)-deoxypodophyllotoxin synthase
EC numbers: 1.14.20.8 ((-)-deoxypodophyllotoxin synthase)
Source identifiers: KEGG R11210, MetaCyc RXN-16344, Rhea 48744, ModelSEED rxn41267
MetaNetX MNXR114508
